Limonoate A-ring-lactone (cpd16523) in ModelSEED biochemistry

formula C26H31O9, charge -1, mass 487.0; SMILES CC1(C)O[C@H]2CC(=O)OC[C@]23[C@H]2CC[C@@](C)([C@@H](O)c4ccoc4)[C@@]4(O[C@@H]4C(=O)[O-])[C@]2(C)C(=O)C[C@@H]13; InChIKey JQTDUZWQZNXSOU-MSGMIQHVSA-M

KEGG C16718

Formed in:
- H2O + Evodin <=> H+ + Limonoate A-ring-lactone (rxn13948, EC 3.1.1.36)
Consumed in:
- UDP-glucose + Limonoate A-ring-lactone <=> UDP + H+ + Glucosyl-limonin (rxn14140, EC 2.4.1.210)